Pathway figure: Missing enzymatic activities in the Park nucleotide biosynthesis pathway in pathogenic Chlamydia species
Paper: Chlamydia trachomatis dapF Encodes a Bifunctional Enzyme Capable of Both d-Glutamate Racemase and Diaminopimelate Epimerase Activities. George Liechti, et al. mBio. 2018 Mar-Apr;9(2):e00204-18. PMC5885031, F1

Caption: Missing enzymatic activities in the Park nucleotide biosynthesis pathway in pathogenic Chlamydia species. (a) Muramyl pentapeptide biosynthesis pathway in E. coli. Peptide synthesis is nonribosomal and instead carried out by a series of amino acid ligases (MurC, -D, -E, and -F) that serially add amino acids to newly forming peptide chains. Enzyme homologues not present in the C. trachomatis genome are also indicated (?). M, N-acetylmuramic acid. (b) Glutamate racemase versus DAP epimerase enzymatic reactions. Stereoisomers of glutamic acid and DAP. l,l-DAP, and d,l-m-DAP possess two amine groups, thus creating two centers of asymmetry, whereas l- and d-glutamic acids contain only a single center of asymmetry.
